Relations between molecules in a Homo sapiens pathway from HumanCyc.
The pairs below are inferred automatically from reactions and complexes. Any citations are for those, not for the pair itself.

- ACER1 catalyses a step that precedes the step catalysed by SPHK1, SPHK2 [PMID 10751414, 10802064, 10947957, 16118219, 17713573, 18619555 and 10 more].
- ACER2 catalyses a step that precedes the step catalysed by SPHK1, SPHK2 [PMID 10751414, 10802064, 10947957, 16118219, 16940153, 18619555 and 11 more].
- ASAH1 catalyses a step that precedes the step catalysed by SPHK1 [PMID 8413613, 10463951]; SPHK2.
- ASAH2 catalyses a step that precedes the step catalysed by SPHK1 [PMID 11043579, 11185956, 12588983, 12881510, 15044318, 15845354 and 3 more]; SPHK2.
- trans-hexadec-2-enal is consumed under control of PTGR1.
- N-acylsphingosine is consumed under control of ACER1, ACER2, ASAH2; ASAH1 [PMID 8955159].
- coenzyme A(4-) is consumed under control of ACSBG1 [PMID 10954726, 12975357, 16371355]; ACSBG2 [PMID 10954726, 12975357, 16371355, 16868315, 17762044]; ACSL1 [PMID 1531127, 7061494, 9784915, 10479480, 10548543, 10675551 and 8 more]; SLC27A2 [PMID 9784915, 10198260, 10479480, 10675551, 10749848, 11060359 and 10 more].
- sphingosine(1+) is consumed under control of SPHK1; SPHK2 [PMID 10751414].
- sphingosine 1-phosphate(1-) is consumed under control of SGPP1 [PMID 12815058]; SGPP2.
- (E)-hexadec-2-enoate is consumed under control of ACSL1.
- hexadecanoate is consumed under control of ACSBG1, ACSBG2; ACSL1 [PMID 10548543]; SLC27A2 [PMID 10198260].
- trans-hexadec-2-enal is used to produce (E)-hexadec-2-enoate, hexadecanal.
- hexadecanal is used to produce hexadecanoate.
- N-acylsphingosine is used to produce fatty acid; sphingosine(1+) [PMID 8955159].
- coenzyme A(4-) is used to produce adenosine 5'-monophosphate(2-) [PMID 3705620, 5862532, 7061490, 7061494, 10198260, 10434065 and 28 more]; palmitoyl-CoA(4-) [PMID 1528846, 1531127, 1679347, 1735445, 1988962, 2355017 and 10 more]; (E)-hexadec-2-enoyl-CoA(4-) [PMID 8584017].
- sphingosine(1+) is used to produce sphingosine 1-phosphate(1-) [PMID 10751414].
- sphingosine 1-phosphate(1-) is used to produce trans-hexadec-2-enal [PMID 11018465, 18558101, 30090628, 30635364]; sphingosine(1+) [PMID 9705349, 12815058, 17379599, 25814022, 32887262]; O-phosphonatoethanaminium(1-) [PMID 2061324, 5432798, 11018465, 14570870].
- (E)-hexadec-2-enoyl-CoA(4-) is used to produce palmitoyl-CoA(4-) [PMID 12654921].
- (E)-hexadec-2-enoate is used to produce (E)-hexadec-2-enoyl-CoA(4-), adenosine 5'-monophosphate(2-).
- hexadecanoate is used to produce adenosine 5'-monophosphate(2-), palmitoyl-CoA(4-).
- Each of ACER1, ACER2, ASAH2 controls production of fatty acid, sphingosine(1+).
- Each of ACSBG1, ACSBG2 controls production of adenosine 5'-monophosphate(2-) [PMID 10954726, 12975357, 16371355]; palmitoyl-CoA(4-).
- ACSL1 controls production of adenosine 5'-monophosphate(2-) [PMID 7061494, 10548543, 17379924, 17681178, 18024425, 20480548]; palmitoyl-CoA(4-) [PMID 1531127, 10548543, 17379924, 17681178]; (E)-hexadec-2-enoyl-CoA(4-).
- ASAH1 controls production of fatty acid; sphingosine(1+) [PMID 8955159].
- PTGR1 controls production of hexadecanal.
- SGPP1 controls production of sphingosine(1+) [PMID 12815058].
- SGPP2 controls production of sphingosine(1+).
- SLC27A2 controls production of adenosine 5'-monophosphate(2-) [PMID 10198260, 10479480, 10749848, 11980911, 21683154, 27892461]; palmitoyl-CoA(4-) [PMID 10198260].
- SPHK1 controls production of sphingosine 1-phosphate(1-) [PMID 10802064, 11043579, 11185956, 12391145, 12588983, 12728273 and 5 more].
- SPHK2 controls production of sphingosine 1-phosphate(1-) [PMID 10751414].
- coenzyme A(4-) reacts with (E)-hexadec-2-enoate, hexadecanoate.

Genes (13): ACER1, ACER2, ACSBG1, ACSBG2, ACSL1, ASAH1, ASAH2, PTGR1, SGPP1, SGPP2, SLC27A2, SPHK1, SPHK2
Small molecules (13): (E)-hexadec-2-enoate; (E)-hexadec-2-enoyl-CoA(4-); N-acylsphingosine; O-phosphonatoethanaminium(1-); adenosine 5'-monophosphate(2-); coenzyme A(4-); fatty acid; hexadecanal; hexadecanoate; palmitoyl-CoA(4-); sphingosine 1-phosphate(1-); sphingosine(1+); trans-hexadec-2-enal

Pathway: sphingosine and sphingosine-1-phosphate metabolism